Curated chemical-gene interactions, Comparative Toxicogenomics Database
Organism: Homo sapiens

Interactions in context:
- [the compound affects the susceptibility to Doxorubicin] which results in increased expression of ATM mRNA (PMID 34519926)
- [the compound affects the susceptibility to Doxorubicin] which results in decreased phosphorylation of ATR protein (PMID 34519926)
- the compound inhibits the reaction [Camptothecin results in increased phosphorylation of ATR protein] (PMID 25269479)
- the compound inhibits the reaction [Cisplatin results in increased phosphorylation of ATR protein] (PMID 37802411)
- the compound inhibits the reaction [NSC 724998 results in increased phosphorylation of ATR protein] (PMID 25269479)
- [the compound affects the susceptibility to Doxorubicin] which results in decreased expression of CCNB1 mRNA (PMID 34519926)
- [the compound affects the susceptibility to Doxorubicin] which results in decreased expression of CCNB1 protein (PMID 34519926)
- [the compound affects the susceptibility to Doxorubicin] which results in decreased phosphorylation of CDK1 protein (PMID 34519926)
- [the compound affects the susceptibility to Doxorubicin] which results in decreased phosphorylation of CHEK1 protein (PMID 34519926)
- the compound inhibits the reaction [Camptothecin results in increased expression of CHEK1 protein modified form] (PMID 25269479)
- the compound inhibits the reaction [Cisplatin results in increased phosphorylation of CHEK1 protein] (PMID 37802411)
- the compound inhibits the reaction [NSC 724998 results in increased expression of CHEK1 protein modified form] (PMID 25269479)
- [the compound affects the susceptibility to Doxorubicin] which results in decreased expression of CHEK2 mRNA (PMID 34519926)
- the compound inhibits the reaction [Cisplatin results in increased phosphorylation of CHEK2 protein] (PMID 37802411)
- the compound inhibits the reaction [Camptothecin results in increased expression of H2AX protein modified form] (PMID 25269479)
- the compound inhibits the reaction [NSC 724998 results in increased expression of H2AX protein modified form] (PMID 25269479)
- PTEN protein affects the susceptibility to [Cisplatin co-treated with the compound] (PMID 37802411)

Effects on cell and tissue processes:
- the compound promotes the reaction [Cisplatin results in increased apoptotic process], in Breast, Cell Line, Tumor (PMID 37802411)
- [PTEN protein affects the susceptibility to the compound] affects the reaction [Cisplatin results in increased apoptotic process], in Breast, Cell Line, Tumor (PMID 37802411)
- the compound promotes the reaction [Cisplatin results in decreased cell population proliferation], in Breast, Cell Line, Tumor (PMID 37802411)
- PTEN protein affects the reaction [the compound promotes the reaction [Cisplatin results in decreased cell population proliferation]], in Breast, Cell Line, Tumor (PMID 37802411)
- [PTEN protein affects the susceptibility to [Cisplatin co-treated with the compound]] which affects cell population proliferation, in Breast, Cell Line, Tumor (PMID 37802411)
- the compound promotes the reaction [Cisplatin results in decreased cellular metabolic process], in MCF-7 Cells (PMID 37802411)
- the compound promotes the reaction [Cisplatin results in decreased cellular metabolic process], in Breast, Cell Line, Tumor (PMID 37802411)
- [Cisplatin co-treated with the compound] results in decreased cellular metabolic process, in Breast, Cell Line, Tumor (PMID 37802411)
- PTEN protein affects the reaction [the compound promotes the reaction [Cisplatin results in decreased cellular metabolic process]], in Breast, Cell Line, Tumor (PMID 37802411)
- [PTEN protein affects the susceptibility to the compound] which affects cellular metabolic process, in Breast, Cell Line, Tumor (PMID 37802411)
- [PTEN protein affects the susceptibility to [Cisplatin co-treated with the compound]] which affects cellular metabolic process, in Breast, Cell Line, Tumor (PMID 37802411)
- the compound promotes the reaction [Cisplatin results in increased DNA catabolic process, endonucleolytic], in Breast, Cell Line, Tumor (PMID 37802411)
- [PTEN protein affects the susceptibility to the compound] affects the reaction [Cisplatin results in increased DNA catabolic process, endonucleolytic], in Breast, Cell Line, Tumor (PMID 37802411)
- the compound promotes the reaction [Cisplatin results in decreased double-strand break repair via homologous recombination], in Breast, Cell Line, Tumor (PMID 37802411)
- [PTEN protein affects the susceptibility to the compound] affects the reaction [Cisplatin results in increased double-strand break repair via homologous recombination], in Breast, Cell Line, Tumor (PMID 37802411)
- the compound inhibits the reaction [Camptothecin results in increased mitotic DNA replication checkpoint signaling], in HT29 Cells (PMID 25269479)
- the compound inhibits the reaction [NSC 724998 results in increased mitotic DNA replication checkpoint signaling], in HT29 Cells (PMID 25269479)
- the compound inhibits the reaction [Camptothecin results in increased mitotic G2 DNA damage checkpoint signaling], in HT29 Cells (PMID 25269479)
- the compound inhibits the reaction [Doxorubicin results in increased mitotic G2 DNA damage checkpoint signaling], in Precursor Cells, B-Lymphoid, Cell Line, Tumor (PMID 34519926)
- the compound inhibits the reaction [Doxorubicin results in increased mitotic G2 DNA damage checkpoint signaling], in Precursor Cells, T-Lymphoid, Cell Line, Tumor (PMID 34519926)
- the compound inhibits the reaction [NSC 724998 results in increased mitotic G2 DNA damage checkpoint signaling], in HT29 Cells (PMID 25269479)
- the compound promotes the reaction [Doxorubicin results in increased negative regulation of cell population proliferation], in Precursor Cells, B-Lymphoid, Cell Line, Tumor (PMID 34519926)
- the compound promotes the reaction [Doxorubicin results in increased negative regulation of cell population proliferation], in Precursor Cells, T-Lymphoid, Cell Line, Tumor (PMID 34519926)
- the compound promotes the reaction [Doxorubicin results in increased negative regulation of cell population proliferation], in Precursor Cells, B-Lymphoid, Tumor Cells, Cultured (PMID 34519926)
- [the compound co-treated with Doxorubicin] results in increased positive regulation of apoptotic process, in Precursor Cells, T-Lymphoid, Cell Line, Tumor (PMID 34519926)
- [the compound co-treated with Doxorubicin] results in increased positive regulation of apoptotic process, in Precursor Cells, B-Lymphoid, Cell Line, Tumor (PMID 34519926)
- the compound promotes the reaction [Camptothecin results in increased positive regulation of apoptotic process], in HT29 Cells (PMID 25269479)
- the compound promotes the reaction [NSC 724998 results in increased positive regulation of apoptotic process], in HT29 Cells (PMID 25269479)
- the compound promotes the reaction [Camptothecin results in increased positive regulation of cell death], in Mammary Glands, Human, Cell Line, Tumor (PMID 25269479)
- the compound promotes the reaction [NSC 724998 results in increased positive regulation of cell death], in Mammary Glands, Human, Cell Line, Tumor (PMID 25269479)
- [the compound co-treated with Doxorubicin] results in increased positive regulation of mitotic cell cycle, in Precursor Cells, B-Lymphoid, Cell Line, Tumor (PMID 34519926)
- [the compound co-treated with Doxorubicin] results in increased positive regulation of mitotic cell cycle, in Precursor Cells, T-Lymphoid, Cell Line, Tumor (PMID 34519926)
- [the compound co-treated with Doxorubicin] results in decreased regulation of chromosome segregation, in Precursor Cells, B-Lymphoid, Cell Line, Tumor (PMID 34519926)
- [the compound co-treated with Doxorubicin] results in decreased regulation of mitotic spindle assembly, in Precursor Cells, B-Lymphoid, Cell Line, Tumor (PMID 34519926)
- the compound inhibits the reaction [Camptothecin results in increased replication fork arrest], in HT29 Cells (PMID 25269479)
- the compound inhibits the reaction [NSC 724998 results in increased replication fork arrest], in HT29 Cells (PMID 25269479)

Compound: 3-amino-6-(4-(methylsulfonyl)phenyl)-N-phenylpyrazine-2-carboxamide (MeSH C560580)
